ModelSEED biochemistry: compounds

Lupulone (cpd07592): formula C26H37O4, charge -1, mass 413.0; SMILES CC(C)=CCC1C(=O)[C-](C(=O)CC(C)C)C(=O)C(CC=C(C)C)(CC=C(C)C)C1=O; InChIKey KYTIJAGOHQZHHJ-UHFFFAOYSA-N; synonyms 3,5-dihydroxy-2-(3-methylbutanoyl)-4,6,6-tris(3-methylbut-2-enyl)cyclohexa-; 5-hydroxy-2-(3-methylbutanoyl)-4,4,6-tris(3-methylbut-2-en-1-yl)-3-oxocyclohexa-1,5-dien-1-olate; KEGG C10706; MetaCyc CPD-7110; ChEBI 134343; reaction: DMAPP + deoxyhumulone => PPi + H+ + Lupulone (rxn47136)
Neoisostegane (cpd07593): formula C23H26O7, charge 0, mass 414.0; SMILES COc1cc2c(cc1OC)-c1cc(OC)c(OC)c(OC)c1C[C@H]1C(=O)OC[C@@H]1C2; InChIKey UAFHDDGMOVOBAW-DZGCQCFKSA-N; KEGG C10707
Mallotophenone (cpd07594): formula C21H24O8, charge 0, mass 403.0; SMILES COc1c(C)c(O)c(C(C)=O)c(O)c1Cc1c(O)c(C(C)=O)c(O)c(C)c1OC; InChIKey JXSPGOIAWPYMGS-UHFFFAOYSA-N; KEGG C10708
Lunacridine (cpd07596): formula C17H23NO4, charge 0, mass 305.0; SMILES COc1c(C[C@@H](O)C(C)C)c(=O)n(C)c2c(OC)cccc12; InChIKey VRMGQDHQTYUISY-CYBMUJFWSA-N; KEGG C10710
Lunacrine (cpd07597): formula C16H19NO3, charge 0, mass 273.0; SMILES COc1cccc2c(=O)c3c(n(C)c12)O[C@@H](C(C)C)C3; InChIKey FMEKJMQGMONLTQ-CYBMUJFWSA-N; KEGG C10711
Paeonol (cpd07598): formula C9H10O3, charge 0, mass 166.0; SMILES COc1ccc(C(C)=O)c(O)c1; InChIKey UILPJVPSNHJFIK-UHFFFAOYSA-N; KEGG C10712
Lunamarine (cpd07599): formula C18H15NO4, charge 0, mass 309.0; SMILES COc1ccc2c(=O)cc(-c3ccc4c(c3)OCO4)n(C)c2c1; InChIKey GOMVNCXQVLUIGA-UHFFFAOYSA-N; KEGG C10713
Maculine (cpd07600): formula C13H9NO4, charge 0, mass 243.0; SMILES COc1c2cc3c(cc2nc2occc12)OCO3; InChIKey VPNYHHBCMOYPCJ-UHFFFAOYSA-N; synonyms 1,3-Dioxolo(4,5-g)furo(2,3-b)quinoline, 9-methoxy-; KEGG C10714
Paeonolide (cpd07601): formula C20H28O12, charge 0, mass 460.0; SMILES COc1ccc(C(C)=O)c(O[C@@H]2O[C@H](CO[C@@H]3OC[C@H](O)[C@H](O)[C@H]3O)[C@@H](O)[C@H](O)[C@H]2O)c1; InChIKey IDZZECHGWAZTIB-NYBIBFQCSA-N; KEGG C10715
Maculosidine (cpd07602): formula C14H13NO4, charge 0, mass 259.0; SMILES COc1cc(OC)c2nc3occc3c(OC)c2c1; InChIKey SHAVHFJCSQWTFF-UHFFFAOYSA-N; synonyms Furo(2,3-b)quinoline, 4,6,8-trimethoxy-; KEGG C10716
Paeonoside (cpd07603): formula C15H20O8, charge 0, mass 328.0; SMILES COc1ccc(C(C)=O)c(O[C@@H]2O[C@H](CO)[C@@H](O)[C@H](O)[C@H]2O)c1; InChIKey AVIUTYMRHHBXPB-UXXRCYHCSA-N; KEGG C10717
Maculosine (cpd07604): formula C17H17NO6, charge 0, mass 331.0; SMILES CC(C)(O)C(O)COc1c2cc3c(cc2nc2occc12)OCO3; InChIKey WRQKGGQCQJIVGY-UHFFFAOYSA-N; KEGG C10718
Nordihydroguaiaretic acid (cpd07605): formula C18H22O4, charge 0, mass 302.0; SMILES CC(Cc1ccc(O)c(O)c1)C(C)Cc1ccc(O)c(O)c1; InChIKey HCZKYJDFEPMADG-UHFFFAOYSA-N; synonyms NDGA; dihydronorguaiaretic acid; meso-nordihydroguaiaretic Acid; nordihydroguaiaretate; nordihydroguajaretic acid; KEGG C10719; MetaCyc CPD-7661
Picein (cpd07606): formula C14H18O7, charge 0, mass 298.0; SMILES CC(=O)c1ccc(O[C@@H]2O[C@H](CO)[C@@H](O)[C@H](O)[C@H]2O)cc1; InChIKey GOZCEKPKECLKNO-RKQHYHRCSA-N; KEGG C10720
Rottlerin (cpd07607): formula C30H26O8, charge -2, mass 515.0; SMILES CC(=O)c1c(O)c(C)c(O)c(Cc2c([O-])c3c(c(C(=O)/C=C/c4ccccc4)c2[O-])OC(C)(C)C=C3)c1O; InChIKey DEZFNHCVIZBHBI-ZHACJKMWSA-L; KEGG C10721
Melicopicine (cpd07608): formula C18H19NO5, charge 0, mass 329.0; SMILES COc1c(OC)c(OC)c2c(c1OC)c(=O)c1ccccc1n2C; InChIKey URPVDDXMEZAEJY-UHFFFAOYSA-N; KEGG C10722; reaction: 1,3-Dihydroxy-N-methylacridone => Melicopicine (rxn12115)
Tricyclodehydroisohumulone (cpd07609): formula C21H27O5, charge -1, mass 359.0; SMILES C=C(C)[C@H]1C[C@]23C(=O)C(C(=O)CC(C)C)=C([O-])[C@@]2(O)C(=O)C[C@@H]3C1(C)C; InChIKey FZQFCXBBPNGZEI-QZHPCCELSA-M; KEGG C10723
Melicopine (cpd07610): formula C17H15NO5, charge 0, mass 313.0; SMILES COc1c2c(c3c(c1OC)c(=O)c1ccccc1n3C)OCO2; InChIKey PEWWLIQAXYMMAN-UHFFFAOYSA-N; synonyms 4,5-Dimethoxy-methyl-1,3-dioxolo(4,5-c)acridin-6(11H)-one; KEGG C10724
Nortrachelogenin (cpd07611): formula C20H22O7, charge 0, mass 374.0; SMILES COc1cc(C[C@H]2COC(=O)[C@]2(O)Cc2ccc(O)c(OC)c2)ccc1O; InChIKey ZITBJWXLODLDRH-XOBRGWDASA-N; KEGG C10725
Xanthoxylin (cpd07612): formula C10H12O4, charge 0, mass 196.0; SMILES COc1cc(O)c(C(C)=O)c(OC)c1; InChIKey FBUBVLUPUDBFME-UHFFFAOYSA-N; KEGG C10726
Melochinone (cpd07613): formula C22H21NO2, charge 0, mass 331.0; SMILES COc1c(C)[nH]c2ccc3c(c2c1=O)=CCCCC=3c1ccccc1; InChIKey ABJUSQINZBVMFT-UHFFFAOYSA-N; KEGG C10727
Otobain (cpd07614): formula C20H20O4, charge 0, mass 324.0; SMILES C[C@H]1[C@H](c2ccc3c(c2)OCO3)c2c(ccc3c2OCO3)C[C@@H]1C; InChIKey HTUIKPYRGODLDO-VNBZBWLYSA-N; KEGG C10728
alpha-Peltatin (cpd07615): formula C21H20O8, charge 0, mass 400.0; SMILES COc1cc([C@@H]2c3cc4c(c(O)c3C[C@H]3COC(=O)[C@@H]32)OCO4)cc(OC)c1O; InChIKey JGGWNGRBXJWAOC-HKJPBSJPSA-N; KEGG C10729
N-Methylflindersine (cpd07617): formula C15H15NO2, charge 0, mass 241.0; SMILES Cn1c(=O)c2c(c3ccccc31)OC(C)(C)C=C2; InChIKey RJZFGBNKPOVCHQ-UHFFFAOYSA-N; synonyms 5H-Pyrano(3,2-c)quinolin-5-one, 2,6-dihydro-2,2,6-trimethyl-; KEGG C10731
O-Methylptelefolonium (cpd07618): formula C18H22NO4, charge 1, mass 316.0; SMILES C=C(C)C1CC2=C(OC)c3cc(OC)cc(OC)c3N(C)C2=[O+]1; InChIKey GZDGTOJAUNXBGU-UHFFFAOYSA-N; KEGG C10732
Pteleatine (cpd07620): formula C16H19NO4, charge 0, mass 289.0; SMILES COc1c2c([n+](C)c3c([O-])cccc13)O[C@@H](C(C)(C)O)C2; InChIKey LLOFHMBKWRXUBL-GFCCVEGCSA-N; KEGG C10734
Ribalinium (cpd07621): formula C16H19NO4, charge 0, mass 290.0; SMILES COc1c2c([n+](C)c3ccc([O-])cc13)O[C@@H](C(C)(C)O)C2; InChIKey RUZDYQSFFIVRRP-CYBMUJFWSA-N; KEGG C10735
Robustine (cpd07622): formula C12H9NO3, charge 0, mass 215.0; SMILES COc1c2ccoc2nc2c(O)cccc12; InChIKey VGVNNMLKTSWBAR-UHFFFAOYSA-N; synonyms Furo(2,3-b)quinolin-8-ol, 4-methoxy-; KEGG C10736
Phrymarolin I (cpd07623): formula C24H24O11, charge 0, mass 488.0; SMILES COc1cc2c(cc1O[C@@H]1OC[C@@H]3[C@@H](c4cc5c(cc4OC)OCO5)OC[C@]13OC(C)=O)OCO2; InChIKey ZGBQEJGNORPNKC-PDLWQGAHSA-N; KEGG C10737
Rutacridone (cpd07624): formula C19H17NO3, charge 0, mass 307.0; SMILES C=C(C)C1Cc2c(cc(O)c3c(=O)c4ccccc4n(C)c23)O1; InChIKey FHAGACMCMQYSNX-UHFFFAOYSA-N; KEGG C10738; reaction: Rutacridone => 1,3-Dihydroxy-N-methylacridone (rxn12117)
Rutacridone epoxide (cpd07625): formula C19H17NO4, charge 0, mass 323.0; SMILES Cn1c2ccccc2c(=O)c2c(O)cc3c(c21)CC(C1(C)CO1)O3; InChIKey YXQGLAPCZDYVLL-UHFFFAOYSA-N; KEGG C10739
Skimmianine (cpd07626): formula C14H13NO4, charge 0, mass 259.0; SMILES COc1ccc2c(OC)c3ccoc3nc2c1OC; InChIKey SLSIBLKBHNKZTB-UHFFFAOYSA-N; KEGG C10740; reaction: Dictamnine => Skimmianine (rxn12121)
Swietenidin B (cpd07627): formula C11H11NO3, charge 0, mass 205.0; SMILES COc1c(OC)c2ccccc2[nH]c1=O; InChIKey SZUBEJQEEOURQH-UHFFFAOYSA-N; KEGG C10741
Tryptanthrine (cpd07628): formula C15H8N2O2, charge 0, mass 248.0; SMILES O=C1c2ccccc2-n2c1nc1ccccc1c2=O; InChIKey VQQVWGVXDIPORV-UHFFFAOYSA-N; KEGG C10742
Vasicinol (cpd07629): formula C11H12N2O2, charge 0, mass 205.0; SMILES [O-]c1ccc2c(c1)CN1CC[C@H](O)C1=[NH+]2; InChIKey WEFMOGRHGUPGMA-JTQLQIEISA-N; synonyms Pyrrolo(2,1-b)quinazoline-3,7-diol, 1,2,3,9-tetrahydro-, (R)-; KEGG C10743
Vasicinone (cpd07630): formula C11H10N2O2, charge 0, mass 202.0; SMILES O=c1c2ccccc2nc2n1CC[C@@H]2O; InChIKey SDIVYZXRQHWCKF-VIFPVBQESA-N; KEGG C10744
Veprisinium (cpd07631): formula C18H24NO5, charge 1, mass 334.0; SMILES COC1=C2C[C@@H](C(C)(C)O)[O+]=C2N(C)c2c1ccc(OC)c2OC; InChIKey JMTFDAITMMIATI-ZDUSSCGKSA-N; synonyms Veprisinium salt; KEGG C10745
Phyllanthin (cpd07632): formula C24H34O6, charge 0, mass 418.0; SMILES COC[C@@H](Cc1ccc(OC)c(OC)c1)[C@@H](COC)Cc1ccc(OC)c(OC)c1; InChIKey KFLQGJQSLUYUBF-WOJBJXKFSA-N; KEGG C10746
Albine (cpd07633): formula C14H21N2O, charge 1, mass 232.0; SMILES C=CC[C@H]1[NH2+]C[C@H]2C[C@@H]1[C@H]1CC(=O)C=CN1C2; InChIKey QJVOZXGJOGJKPT-UPPRUUCASA-O; KEGG C10747
Aloperine (cpd07634): formula C15H26N2, charge 2, mass 232.0; SMILES C1=C2CCC[NH2+][C@H]2[C@H]2C[C@H]1[C@H]1CCCC[NH+]1C2; InChIKey SKOLRLSBMUGVOY-BYNSBNAKSA-P; KEGG C10748
Oxymatrine (cpd07635): formula C15H24N2O2, charge 0, mass 264.0; SMILES O=C1CCC[C@@H]2[C@H]3CCC[N+]4([O-])CCC[C@@H](CN12)[C@@H]34; InChIKey XVPBINOPNYFXID-LHDUFFHYSA-N; synonyms Ammothamnine; Matrine N-oxide; KEGG C10749
Anagyrine (cpd07636): formula C15H21N2O, charge 1, mass 244.0; SMILES O=c1cccc2n1C[C@H]1C[C@H]2C[NH+]2CCCC[C@H]12; InChIKey FQEQMASDZFXSJI-YNEHKIRRSA-O; KEGG C10750
Angustifoline (cpd07637): formula C14H23N2O, charge 1, mass 234.0; SMILES C=CC[C@@H]1[NH2+]C[C@H]2C[C@H]1CN1C(=O)CCC[C@H]21; InChIKey VTIPIBIDDZPDAV-MROQNXINSA-O; KEGG C10751
Argentine (cpd07639): formula C23H26N4O3, charge 0, mass 406.0; SMILES O=C(N1C[C@@H]2C[C@@H](C1)c1cccc(=O)n1C2)N1C[C@@H]2C[C@@H](C1)c1cccc(=O)n1C2; InChIKey AILDTIZEPVHXBF-XSLAGTTESA-N; KEGG C10753
Argyrolobine (cpd07640): formula C15H23N2O2, charge 1, mass 262.0; SMILES O=C1[C@@H]2C[C@H](C[NH+]3CCCC[C@@H]23)C2=CCCC(O)N12; InChIKey JHXYFYGGFKMUPN-SOUXNPJUSA-O; KEGG C10754
Baptifoline (cpd07641): formula C15H21N2O2, charge 1, mass 260.0; SMILES O=c1cccc2n1C[C@H]1C[C@H]2C[NH+]2CC[C@H](O)C[C@H]12; InChIKey AOOCSKCGZYCEJX-KZVDOYCCSA-O; KEGG C10755
Cadiamine (cpd07642): formula C15H27N2O3, charge 1, mass 282.0; SMILES O=C1CCCC(C2CC(CO)C3CC(O)CC[NH+]3C2)N1; InChIKey XFWSJSOEWSRENH-UHFFFAOYSA-O; KEGG C10756
Hoe 933 (cpd07643): formula C20H28N3O3, charge 1, mass 357.0; SMILES O=C(O[C@H]1CC[NH+]2C[C@H]3C[C@@H](CN4C(=O)CCC[C@H]34)[C@@H]2C1)c1ccc[nH]1; InChIKey YFRYJFMFQOBOSY-WBOSRHFRSA-O; synonyms Calpurnine; KEGG C10757
Camoensine (cpd07644): formula C14H19N2O, charge 1, mass 230.0; SMILES O=c1cccc2n1C[C@@H]1C[C@@H]2C[NH+]2CCC[C@H]12; InChIKey BQLVLWNCTINETI-GRYCIOLGSA-O; KEGG C10758
Anacardic acid (cpd07645): formula C22H35O3, charge -1, mass 347.0; SMILES CCCCCCCCCCCCCCCc1cccc(O)c1C(=O)[O-]; InChIKey ADFWQBGTDJIESE-UHFFFAOYSA-M; synonyms 6-Pentadecylsalicylic acid; KEGG C10759
Caulophylline (cpd07646): formula C12H17N2O, charge 1, mass 204.0; SMILES C[NH+]1C[C@@H]2C[C@@H](C1)c1cccc(=O)n1C2; InChIKey CULUKMPMGVXCEI-UWVGGRQHSA-O; synonyms N-Methylcytisine; KEGG C10760
p-Anisaldehyde (cpd07647): formula C8H8O2, charge 0, mass 136.0; SMILES COc1ccc(C=O)cc1; InChIKey ZRSNZINYAWTAHE-UHFFFAOYSA-N; synonyms 4-Anisaldehyde; 4-Methoxy-Benzaldehyde; 4-methoxybenzaldehyde; Anisal; Para-Anisaldehyde; p-Anisic aldehyde; p-Formylanisole; p-Methoxybenzaldehyde; KEGG C10761; ChEBI 28235; reaction: ATP + NADPH + H+ + 4-Anisic acid <=> NADP + PPi + AMP + p-Anisaldehyde (rxn56622)
Cinegalline (cpd07648): formula C23H31N2O6, charge 1, mass 430.0; SMILES COc1c(O)cc(C(=O)O[C@H]2CC[NH+]3C[C@H]4C[C@@H](CN5C(=O)CCC[C@H]45)[C@@H]3C2)cc1O; InChIKey WCNNCIUCJFPASX-ICUGJSFKSA-O; KEGG C10762
Cytisine (cpd07649): formula C11H15N2O, charge 1, mass 190.0; SMILES O=c1cccc2n1C[C@@H]1C[NH2+]C[C@@H]2C1; InChIKey ANJTVLIZGCUXLD-IUCAKERBSA-O; KEGG C10763; reaction: Sparteine => Cytisine (rxn12070)
5,6-Dehydrolupanine (cpd07650): formula C15H23N2O, charge 1, mass 246.0; SMILES O=C1CCC=C2[C@@H]3C[C@@H](CN12)[C@@H]1CCCC[NH+]1C3; InChIKey GSQQGCZVTAUICD-AGIUHOORSA-O; KEGG C10764
Antiarol (cpd07651): formula C9H12O4, charge 0, mass 184.0; SMILES COc1cc(O)cc(OC)c1OC; InChIKey VTCDZPUMZAZMSB-UHFFFAOYSA-N; synonyms 3,4,5-Trimethoxyphenol; KEGG C10765
Ascosalitoxin (cpd07652): formula C15H20O4, charge 0, mass 264.0; SMILES CCC(C)C(=O)C(C)c1cc(O)c(C)c(O)c1C=O; InChIKey PNGIBNMUXNYIFZ-UHFFFAOYSA-N; KEGG C10766
Dimethamine (cpd07653): formula C24H34N4O2, charge 2, mass 408.0; SMILES C[NH+]1C[C@H]2C[C@H](C1)C1=C(c3ccc4n(c3=O)C[C@H]3C[C@H]4C[NH+](C)C3)CCC(=O)N1C2; InChIKey IHFWMWVUSYTWDE-XWTMOSNGSA-P; KEGG C10767
Jamine (cpd07654): formula C21H36N3, charge 1, mass 329.0; SMILES C1CC[NH+]2C[C@]34C[C@@H](C[C@@H]5CCCN(CN6CCCC[C@@H]63)[C@H]54)[C@H]2C1; InChIKey GFDFZTFQPIBNSQ-WSBLSWJJSA-O; synonyms (-)-Jamine; Homoormosanine; KEGG C10768
Lamprolobine (cpd07655): formula C15H25N2O2, charge 1, mass 264.0; SMILES O=C1CCCC(=O)N1C[C@H]1CCC[NH+]2CCCC[C@H]12; InChIKey IFGFYNRAHYENJQ-CHWSQXEVSA-O; KEGG C10769